# autoinducer synthesis protein LasI (lasI, PA1432)

Organism: Pseudomonas aeruginosa PAO1
Location: Cytoplasmic
General function: signal transduction